# BUB3
Organism: Homo sapiens
Identifier: O43684
Protein name: Mitotic checkpoint protein BUB3

Regulation collected from pathway and interaction resources:
1. BUB1B (Mitotic checkpoint serine/threonine-protein kinase BUB1 beta) acts on BUB3 [BioGRID, DIP, HINT, HPRD, IntAct, Lit-BM-17, PhosphoPoint, SPIKE, Wang; PMID 9660858, 12419313, 22000412, 25383541, 11702782, 19407811, 20220147, 23791783, 25246557, 25852190, 26496610, 28410192, 32707033, 33961781, 35271311, 21988832, 25416956, 11535616, 21937719, 22100920, 24151075, 25012665, 25482201, 25505175, 25669885, 25833949, 26186194, 16189514]
2. BUB1 (Mitotic checkpoint serine/threonine-protein kinase BUB1) activates BUB3 [HINT, HPRD, InnateDB, IntAct, KEGG, LMPID, Lit-BM-17, PhosphoPoint, PhosphoSite, SIGNOR, SPIKE, Sparser, Wang, iPTMnet; PMID 15525512, 20220147, 26496610, 33961781, 11283619, 9660858, 25416956, 21988832, 11352911, 16760428, 26148513, 26186194, 20057499, 11402067, 16189514]
3. PKM (Pyruvate kinase PKM) acts on BUB3 [PhosphoSite, REACH, Sparser, iPTMnet; PMID 24316223, 26376677, 28580187, 28588255, 29463470, 30376896, 33292198]
4. ATM (Serine-protein kinase ATM) activates BUB3 [SIGNOR, Sparser; PMID 35085551]
5. MAPK14 (Mitogen-activated protein kinase 14) acts on BUB3 [PhosphoSite; PMID 30553276]
6. MYC (Myc proto-oncogene protein) activates BUB3 [SPIKE; PMID 17093053]
7. E2F4 (Transcription factor E2F4) induces transcription of BUB3 [DoRothEA-A, HTRIdb, PAZAR, RegNetwork, TRED, DoRothEA confidence A; PMID 17531812]
8. FOXP3 (Forkhead box protein P3) regulates transcription of BUB3 [HTRIdb; PMID 20554955]
9. Phosphorylation at Ser19 by BUB1 [PhosphoSite, Sparser; PMID 20057499]
10. Phosphorylation at Ser135 by ATM [SIGNOR, Sparser; PMID 35085551]
11. Phosphorylation at Tyr207 by PKM [PhosphoSite, REACH, Sparser; PMID 24316223, 26376677, 28580187, 28588255, 29463470, 30376896, 33292198]
12. Phosphorylation at Ser211 by MAPK14 [PhosphoSite]
13. Binding partners, no direction known: PARP1 [BioGRID, HPRD; PMID 12011073]; WBP4 [DOMINO, SPIKE; PMID 16055720]; ZNF207 [HINT, IntAct, Lit-BM-17; PMID 33961781, 21988832, 22365833, 26186194, 26438829, 26472760, 26496610]

Intercellular roles and location: intracellular